Organism: Homo sapiens

Steps (the source gives no order; links and order are inferred where one step's product is used by another):

Step 1: Complex assembly
LAT/GRAP2/SLP76/HPK1 {active} [integral to membrane] + HIP-55 (DBNL) {active, O4'-phospho-L-tyrosine at 334, O4'-phospho-L-tyrosine at 344} → LAT/GRAP2/SLP76/HPK1/HIP-55 {active} [integral to membrane]
Where:
  LAT/GRAP2/SLP76/HPK1 {active} = complex of SLP76 (LCP2) {O4'-phospho-L-tyrosine at 113, O4'-phospho-L-tyrosine at 128, O4'-phospho-L-tyrosine at 145}, HPK1 (MAP4K1) {O4'-phospho-L-tyrosine at 381}, LAT {O4'-phospho-L-tyrosine at 36, O4'-phospho-L-tyrosine at 45, O4'-phospho-L-tyrosine at 64, O4'-phospho-L-tyrosine at 70, O4'-phospho-L-tyrosine at 110, O4'-phospho-L-tyrosine at 127, O4'-phospho-L-tyrosine at 132, O4'-phospho-L-tyrosine at 171, O4'-phospho-L-tyrosine at 191, O4'-phospho-L-tyrosine at 226}, GRAP2
  LAT/GRAP2/SLP76/HPK1/HIP-55 {active} = complex of SLP76 (LCP2) {O4'-phospho-L-tyrosine at 113, O4'-phospho-L-tyrosine at 128, O4'-phospho-L-tyrosine at 145}, HIP-55 (DBNL) {O4'-phospho-L-tyrosine at 334, O4'-phospho-L-tyrosine at 344}, HPK1 (MAP4K1) {O4'-phospho-L-tyrosine at 381}, LAT {O4'-phospho-L-tyrosine at 36, O4'-phospho-L-tyrosine at 45, O4'-phospho-L-tyrosine at 64, O4'-phospho-L-tyrosine at 70, O4'-phospho-L-tyrosine at 110, O4'-phospho-L-tyrosine at 127, O4'-phospho-L-tyrosine at 132, O4'-phospho-L-tyrosine at 171, O4'-phospho-L-tyrosine at 191, O4'-phospho-L-tyrosine at 226}, GRAP2
Evidence (PubMed): 10567356
Leads to: step 2

Step 2: Complex assembly
CRK family + LAT/GRAP2/SLP76/HPK1/HIP-55 {active} [integral to membrane] → LAT/GRAP2/SLP76/HPK1/HIP-55/CRK family {active} [integral to membrane]
Where:
  CRK family = any of CRKL, Crk
  LAT/GRAP2/SLP76/HPK1/HIP-55/CRK family {active} = complex of SLP76 (LCP2) {O4'-phospho-L-tyrosine at 113, O4'-phospho-L-tyrosine at 128, O4'-phospho-L-tyrosine at 145}, HIP-55 (DBNL) {O4'-phospho-L-tyrosine at 334, O4'-phospho-L-tyrosine at 344}, HPK1 (MAP4K1) {O4'-phospho-L-tyrosine at 381}, LAT {O4'-phospho-L-tyrosine at 36, O4'-phospho-L-tyrosine at 45, O4'-phospho-L-tyrosine at 64, O4'-phospho-L-tyrosine at 70, O4'-phospho-L-tyrosine at 110, O4'-phospho-L-tyrosine at 127, O4'-phospho-L-tyrosine at 132, O4'-phospho-L-tyrosine at 171, O4'-phospho-L-tyrosine at 191, O4'-phospho-L-tyrosine at 226}, CRK family, GRAP2
Evidence (PubMed): 9891069
Leads to: step 3, step 5

Step 3
MEKK1 (MAP3K1) → MEKK1 (MAP3K1) {active, O-phospho-L-threonine at 1400, O-phospho-L-threonine at 1412}
Enzyme or catalyst: LAT/GRAP2/SLP76/HPK1/HIP-55/CRK family {active} [integral to membrane]
Evidence (PubMed): 9891069, 14557276
Leads to: step 4

Step 4
MKK4 (MAP2K4) → MKK4 (MAP2K4) {active, O-phospho-L-serine at 257, O-phospho-L-threonine at 261}
Takes place in: cytoplasm
Enzyme or catalyst: MEKK1 (MAP3K1) {active, O-phospho-L-threonine at 1400, O-phospho-L-threonine at 1412}
Evidence (PubMed): 9891069
Leads to: step 8

Step 5
TAK1 (MAP3K7) → TAK1 (MAP3K7) {active, O-phospho-L-threonine at 184, O-phospho-L-threonine at 187, O-phospho-L-serine at 192}
Enzyme or catalyst: LAT/GRAP2/SLP76/HPK1/HIP-55/CRK family {active} [integral to membrane]
Evidence (PubMed): 9891069, 14557276
Leads to: step 6

Step 6
MKK4 (MAP2K4) → MKK4 (MAP2K4) {active, O-phospho-L-serine at 257, O-phospho-L-threonine at 261}
Takes place in: cytoplasm
Enzyme or catalyst: TAK1 (MAP3K7) {active, O-phospho-L-threonine at 184, O-phospho-L-threonine at 187, O-phospho-L-serine at 192}
Evidence (PubMed): 9891069
Leads to: step 8

Step 7
MKK4 (MAP2K4) → MKK4 (MAP2K4) {active, O-phospho-L-serine at 257, O-phospho-L-threonine at 261}
Takes place in: cytoplasm
Enzyme or catalyst: COT (MAP3K8)
Evidence (PubMed): 8631303
Leads to: step 8

Step 8
Jnk1 (MAPK8) → Jnk1 (MAPK8) {active, O-phospho-L-threonine at 183, O4'-phospho-L-tyrosine at 185}
Enzyme or catalyst: PKC beta (PRKCB) {active} [plasma membrane] | MKK4 (MAP2K4) {active, O-phospho-L-serine at 257, O-phospho-L-threonine at 261} [cytoplasm]
Evidence (PubMed): 12917261, 9891069
Leads to: step 9

Step 9
Jun → Jun {active, O-phospho-L-serine at 63, O-phospho-L-serine at 73}
Takes place in: nucleus
Enzyme or catalyst: Jnk1 (MAPK8) {active, O-phospho-L-threonine at 183, O4'-phospho-L-tyrosine at 185}
Evidence (PubMed): 9891069
Leads to: step 10

Step 10
Inputs: Jun {active, O-phospho-L-serine at 63, O-phospho-L-serine at 73}
Takes place in: nucleus

Members (14): CRK, CRKL, DBNL, GRAP2, JUN, LAT, LCP2, MAP2K4, MAP3K1, MAP3K7, MAP3K8, MAP4K1, MAPK8, PRKCB

Pathway: JNK signaling in the CD4+ TCR pathway
NCI-Nature Pathway Interaction Database tcrjnkpathway